Pathway: 7-cyano-7-deazaguanine biosynthesis
Organism: Alkalilimnicola ehrlichii (strain ATCC BAA-1101 / DSM 17681 / MLHE-1)

Class: Purine metabolism

Member: 7-cyano-7-deazaguanine synthase, gene queC (Mlg_2697), UniProt Q0A550, EC 6.3.4.20
  7-carboxy-7-carbaguanine + NH4(+) + 2 ATP => 7-cyano-7-carbaguanine + 2 AMP + 2 diphosphate + 2 H(+) [RHEA:27982]
  7-carboxy-7-carbaguanine + ATP + H(+) => 7-carboxyadenylyl-7-carbaguanine + diphosphate [RHEA:85175]
  7-carboxyadenylyl-7-carbaguanine + NH4(+) => 7-amido-7-carbaguanine + AMP + 2 H(+) [RHEA:85179]
  7-amido-7-carbaguanine + ATP => 7-iminomethyladenylyl-7-carbaguanine + diphosphate [RHEA:85183]
  7-iminomethyladenylyl-7-carbaguanine => 7-cyano-7-carbaguanine + AMP + H(+) [RHEA:85187]
  Cofactors: Zn(2+)
  Function: Catalyzes the ATP-dependent conversion of 7-carboxy-7-deazaguanine (CDG) to 7-cyano-7-deazaguanine (preQ(0)).
  Evidence for the pathway: by sequence model
